Ligand: venlafaxine
Type: synthetic organic, approved drug

Targets:
- NET [SLC6A2] (inhibitor, inhibition; pIC50 6.3; human; PMID 20378347)
- SERT [SLC6A4] (inhibitor, inhibition, selective; pIC50 7.6; human; PMID 20378347)